# Carboxypeptidase B2 (plasma)
Class: enzyme
Family: M14: Carboxypeptidase A
Genes: human CPB2; mouse Cpb2; rat Cpb2

Ligands:
1. SQ-24,798 (inhibitor, inhibition; pKi 8.4; human; PMID 17990866)
2. UK-396,082 (inhibitor, inhibition, selective; pKi 8.0; human; PMID 17990866)
3. compound 3 [PMID: 14640538] (inhibitor, inhibition; pIC50 6.7; human; PMID 14640538)
4. compound 4 [PMID: 19954973] (inhibitor, inhibition; pKi 8.5; human; PMID 19954973)